BIA 10-2474
Type: synthetic organic

Targets:
1. Fatty acid amide hydrolase [FAAH] (inhibitor, inhibition; pIC50 7.2-7.3; human; PMID 28596366)
2. Fatty acid amide hydrolase [Faah] (inhibitor, inhibition; pIC50 6.7; rat)